Pathway: L-valine biosynthesis
Organism: Oleidesulfovibrio alaskensis (strain ATCC BAA-1058 / DSM 17464 / G20) (Desulfovibrio alaskensis)

Class: Amino-acid biosynthesis

Sub-pathway: L-valine from pyruvate
Step 2 of 4: Ketol-acid reductoisomerase (NADP(+)), gene ilvC (Dde_2166), UniProt Q30ZD3, EC 1.1.1.86
  (2R)-2,3-dihydroxy-3-methylbutanoate + NADP(+) = (2S)-2-acetolactate + NADPH + H(+) [RHEA:22068]
  (2R,3R)-2,3-dihydroxy-3-methylpentanoate + NADP(+) = (S)-2-ethyl-2-hydroxy-3-oxobutanoate + NADPH + H(+) [RHEA:13493]
  Cofactors: Mg(2+)
  Function: Involved in the biosynthesis of branched-chain amino acids (BCAA). Catalyzes an alkyl-migration followed by a ketol-acid reduction of (S)-2-acetolactate (S2AL) to yield (R)-2,3-dihydroxy-isovalerate. In the isomerase reaction, S2AL is rearranged via a Mg-dependent methyl migration to produce 3-hydroxy-3-methyl-2-ketobutyrate (HMKB). In the reductase reaction, this 2-ketoacid undergoes a metal-dependent reduction by NADPH to yield (R)-2,3-dihydroxy-isovalerate.
  Evidence for the pathway: by sequence model
Step 3 of 4: Dihydroxy-acid dehydratase, gene ilvD (Dde_0116), UniProt Q317H9, EC 4.2.1.9
  (2R)-2,3-dihydroxy-3-methylbutanoate => 3-methyl-2-oxobutanoate + H2O [RHEA:24809]
  (2R,3R)-2,3-dihydroxy-3-methylpentanoate => (S)-3-methyl-2-oxopentanoate + H2O [RHEA:27694]
  Cofactors: [2Fe-2S] cluster, Mg(2+)
  Evidence for the pathway: by sequence model
